OptFlux repository model iMA871: D-arabinose metabolism
Organism: an organism that the file does not name
4 reactions and 4 genes.

1. D-arabitol dehydrogenase, EC 1.1.1.11
   NADP(+)_C21H28N7O17P3 + D-Arabitol -> D-Xylulose_C5H10O5 + NADPH_C21H30N7O17P3  (cytoplasm)
   Genes: g51398

2. Aldehyde reductase, EC 1.1.1.21
   D-Arabinose_C5H10O5 + NADPH_C21H30N7O17P3 <-> NADP(+)_C21H28N7O17P3 + D-Arabitol  (cytoplasm)
   Genes: g46249 or g53686

3. D-arabitol dehydrogenase, EC 1.1.1.11
   D-Arabitol + NAD(+)_C21H27N7O14P2 -> NADH_C21H29N7O14P2 + D-Xylulose_C5H10O5  (cytoplasm)
   Genes: g51398

4. D-Arabinose 1-dehydrogenase [NAD(P)+], EC 1.1.1.117
   D-Arabinono-1,4-lactone_C5H8O5 + NADPH_C21H30N7O17P3 <-> D-Arabinose_C5H10O5 + NADP(+)_C21H28N7O17P3  (cytoplasm)
   Genes: g196413

Genes: g51398, g46249, g53686, g196413